mTOR and cancer: many loops in one pathway
PMC2854285

Possible Homo sapiens genes, matched automatically to the figure's text: TSC2, TSC1, DEPTOR, AN
